Regulon: PreQ1 regulon
Species: Bacillus amyloliquefaciens FZB42
Database: RegPrecise 3
Biological process: Queuosine biosynthesis
Effector: Pre-queuosine1
Regulator family: RF00522
Regulog: PreQ1 - Bacillales
Regulator type: RNA regulatory element
Size: 4 genes in 1 operons
Method: comparative genomics reconstruction; positions are relative to the first gene's start codon

Regulated operons:
Operon queC-queD-queE-queF
  Element: CGGGAGAGGTTCTAG... at -53 (score 44)
  queC (RBAM_013490): Queuosine Biosynthesis QueC ATPase
  queD (RBAM_013500): Queuosine biosynthesis QueD, PTPS-I
  queE (RBAM_013510): Queuosine Biosynthesis QueE Radical SAM
  queF (RBAM_013520): NADPH dependent preQ0 reductase
